1,2-di-(9Z-octadecenoyl)-3-(9Z,12Z-octadecadienoyl)-sn-glycerol (cpd29094) in ModelSEED biochemistry

formula C57H102O6, charge 0, mass 883.429; SMILES CCCCC/C=C\C/C=C\CCCCCCCC(=O)OC[C@@H](COC(=O)CCCCCCC/C=C\CCCCCCCC)OC(=O)CCCCCCC/C=C\CCCCCCCC; InChIKey JTMWOTXEVWLTTO-YKZMILTLSA-N

Synonyms: (2R)-2,3-bis[(9Z)-octadec-9-enoyloxy]propyl (9Z,12Z)-octadeca-9,12-dienoate; 1,2-di-(9Z)-octadecenoyl-3-(9Z,12Z)-octadecadienoyl-sn-glycerol; 1-18:1(9Z)-2-18:1(9Z)-3-18:2(9Z,12Z)-triacylglyceride; 1-Oleoyl-2-oleoyl-3-linoleoyl-glycerol; 18:1(9Z)-18:1(9Z)-18:2(9Z,12Z)-TAG; TAG(18:1/18:1/18:2); TAG(18:1n9/18:1n9/18:2n6); TAG(18:1omega9/18:1omega9/18:2omega6)

ChEBI 77683

Formed in:
- Linoleoyl-CoA + 1,2-diolein <=> CoA + 1,2-di-(9Z-octadecenoyl)-3-(9Z,12Z-octadecadienoyl)-sn-glycerol (rxn51304)
- 1-(9Z-octadecenoyl)-2-(9Z,12Z-octadecadienoyl)-sn-glycero-3-phosphoethanolamine + 1,2-diolein <=> 1-(9Z-octadecenoyl)-sn-glycero-3-phosphoethanolamine + 1,2-di-(9Z-octadecenoyl)-3-(9Z,12Z-octadecadienoyl)-sn-glycerol (rxn51882)